MNXR152208: Murein L,D-carboxypeptidase (murein4p3p) (periplasm)

Reaction: D-alanine + Two linked disacharide tripeptide murein units (uncrosslinked, middle of chain) = Two linked disacharide tetrapeptide and tripeptide murein units (uncrosslinked, middle of chain) + H2O
Mass and charge balanced.
Compounds:
- D-alanine (MNXM1105731; chebi:57416), C3H7NO2, charge 0, SMILES C[C@@H]([NH3+])C(=O)[O-]
- Two linked disacharide tripeptide murein units (uncrosslinked, middle of chain) (MNXM741021; biggM:murein3p3p), C68H104N12O38, charge -4, SMILES CC(=O)NC1=COC(CO)C(OC2OC(CO)C(OC3OC(CO)C(OC4OC(CO)C(O)C(O)C4NC(C)=O)C(OC(C)C(=O)NC(C)C(=O)NC(CCC(=O)[O-])C(=O)NC(CCCC([NH3+])C(=O)[O-])C(=O)[O-])C3NC(C)=O)C(O)C2NC(C)=O)C1OC(C)C(=O)NC(C)C(=O)NC(CCC(=O)[O-])C(=O)NC(CCCC([NH3+])C(=O)[O-])C(=O)[O-]
- Two linked disacharide tetrapeptide and tripeptide murein units (uncrosslinked, middle of chain) (MNXM741016; biggM:murein4p3p), C71H109N13O39, charge -4, SMILES CC(=O)NC1=COC(CO)C(OC2OC(CO)C(OC3OC(CO)C(OC4OC(CO)C(O)C(O)C4NC(C)=O)C(OC(C)C(=O)NC(C)C(=O)NC(CCC(=O)[O-])C(=O)NC(CCCC([NH3+])C(=O)[O-])C(=O)[O-])C3NC(C)=O)C(O)C2NC(C)=O)C1OC(C)C(=O)NC(C)C(=O)NC(CCC(=O)[O-])C(=O)NC(CCCC([NH3+])C(=O)[O-])C(=O)NC(C)C(=O)[O-]
- H2O (WATER; mnx:WATER), H2O, charge 0, SMILES [H]O[H]
EC numbers: 3.4.17.13 (muramoyltetrapeptide carboxypeptidase)

The same reaction in each source database:
- BiGG MLDCP2Bpp (Murein L,D-carboxypeptidase (murein4p3p) (periplasm)): D-Alanine + Two linked disacharide tripeptide murein units (uncrosslinked, middle of chain) = H2O H2O + Two linked disacharide tetrapeptide and tripeptide murein units (uncrosslinked, middle of chain)
